Caption: Simplified scheme of cdB3-based control of RBC metabolism and proposed causal path for sepsis induced red cell dysfunction: (A) Energy metabolism in RBCs proceeds through either the Embden-Meyerhof pathway (EMP, orange arrows), or the hexose monophosphate pathway (HMP, blue arrows, AKA ‘pentose shunt’). Both share glucose-6 phosphate (G6P) as initial substrate. The HMP is the sole source of NADPH in RBCs and generates fructose-6-phosphate (F6P) or glyceraldehyde-3-phosphate (G3P), which rejoin the EMP prior to glyceraldehyde-3-phosphate dehydrogenase (G3PD/GAPDH), a key regulatory point. The EMP generates NADH (utilized by metHb reductase), as well as ATP (to drive ion pumps) and 2,3-DPG (to modulate hemoglobin P50). Hydrogen peroxide (H2O2) and superoxide anion (O2−) are the principal endogenous reactive O2 species (ROS) that are generated / encountered by RBCs. Both ROS are generated internally in the course of HbO2 cycling.– Notably, only H2O2 can cross the membrane directly. O2− enters/departs RBCs via the Band 3 channel (anion exchange protein 1, or AE-1). O2− and H2O2 are ultimately reduced to water by catalase (CAT) or glutathione peroxidase (GPx). (B) O2 content modulates EMP/HMP balance via reciprocal binding for cdB3 between deoxyHb and key EMP enzymes (PFK, Aldo, G3PD, PK, and LDH). In oxygenated RBCs (right half of stylized O2 dissociation plot), EMP enzyme sequestration to cdB3 inactivates this pathway, resulting in HMP dominance and maximal NADPH (and thus GSH) recycling capacity. In deoxygenated RBCs (left half of O2 dissociation plot), deoxyHb binding to cdB3 disperses bound EMP enzymes, activating the EMP, creating G6P substrate competition, constraining HMP flux, limiting NADPH and GSH recycling capacity and weakening resilience to ROS, such as O2−. (C) In sepsis, data suggest cdB3-complex assembly may be prevented (particularly, with coincident hypoxia, see text). As in settings similarly impacting the cdB3 complex, it appears that this disturbs normal EMP/HMP balance (disfavoring HMP), depowering antioxidant systems and rendering RBCs vulnerable to oxidant attack. GSH, glutathione; GR, glutathione reductase; NADPH, nicotinamide adenine dinucleotide phosphate; PFK, phosphofructokinase; Aldo, aldolase; PK, pyruvate kinase; LDH, lactate dehydrogenase
Paper: Red Blood Cell Dysfunction in Critical Illness. Stephen Rogers, et al. Crit Care Clin. ;36(2):267-292. PMC7183574, F6
Pathway figure: Red Blood Cell Dysfunction in Critical Illness
